Pathway: (R)-pantothenate biosynthesis
Organism: Prochlorococcus marinus (strain MIT 9313)

Class: Cofactor biosynthesis

Sub-pathway: (R)-pantoate from 3-methyl-2-oxobutanoate
Step 1 of 2: 3-methyl-2-oxobutanoate hydroxymethyltransferase, gene panB (PMT_0318), UniProt Q7TV48, EC 2.1.2.11
  (6R)-5,10-methylene-5,6,7,8-tetrahydrofolate + 3-methyl-2-oxobutanoate + H2O = 2-dehydropantoate + (6S)-5,6,7,8-tetrahydrofolate [RHEA:11824]
  Cofactors: Mg(2+)
  Location: Cytoplasm
  Function: Catalyzes the reversible reaction in which hydroxymethyl group from 5,10-methylenetetrahydrofolate is transferred onto alpha-ketoisovalerate to form ketopantoate.
  Evidence for the pathway: by sequence model

Sub-pathway: (R)-pantothenate from (R)-pantoate and beta-alanine
Step 1 of 1: Bifunctional pantoate ligase/cytidylate kinase, gene panC/cmk (PMT_1689), UniProt Q7V583, EC 6.3.2.1, 2.7.4.25
  (R)-pantoate + beta-alanine + ATP = (R)-pantothenate + AMP + diphosphate + H(+) [RHEA:10912]
  CMP + ATP = CDP + ADP [RHEA:11600]
  dCMP + ATP = dCDP + ADP [RHEA:25094]
  Location: Cytoplasm
  Function: Catalyzes the condensation of pantoate with beta-alanine in an ATP-dependent reaction via a pantoyl-adenylate intermediate.
  Function: Catalyzes the transfer of a phosphate group from ATP to either CMP or dCMP to form CDP or dCDP and ADP, respectively.
  Evidence for the pathway: by sequence model
